EC 3.5.3.1: arginase (BRENDA) (part 7 of 8)
Reaction: L-arginine + H2O = L-ornithine + Urea

Protein in Leishmania infantum: A0A145YEM9 [Garcia 2019]
Natural substrates and products in Leishmania infantum: L-arginine + H2O -> L-ornithine + urea [Garcia 2019]
Inhibitors (-) in Leishmania infantum: apigenin 7-O-beta-D-glucoside (0.1 mM, about 40% inhibition) [Garcia 2019]; caffeic acid (0.1 mM, 56.98% inhibition) [Garcia 2019]; catechin (0.1 mM, about 40% inhibition) [Garcia 2019]; chlorogenic acid (0.1 mM, about 30% inhibition) [Garcia 2019]; dihydroquercetin (0.1 mM, about 25% inhibition) [Garcia 2019]; eugenol (0.1 mM, about 20% inhibition) [Garcia 2019]; fungizone [Garcia 2019]; isorhamnetin (0.1 mM, about 55% inhibition) [Garcia 2019]; quercetin (0.1 mM, about 70% inhibition) [Garcia 2019]; Rhamnetin (0.1 mM, about 50% inhibition) [Garcia 2019]; rhaponticin (0.1 mM, about 60% inhibition) [Garcia 2019]; rosmarinic acid (0.1 mM, 71.48% inhibition) [Garcia 2019]
IC50 in Leishmania infantum: 0.00005 mM for fungizone (pH 9.5, 37°C, activity in promastigote) [Garcia 2019]; 0.0079 mM for rosmarinic acid (pH 9.5, 37°C, activity in intracellular amastigote) [Garcia 2019]; 0.0219 mM for caffeic acid (pH 9.5, 37°C, activity in intracellular amastigote) [Garcia 2019]; 0.0573 mM for rosmarinic acid (pH 9.5, 37°C, activity in promastigote) [Garcia 2019]; 0.0608 mM for caffeic acid (pH 9.5, 37°C, activity in promastigote) [Garcia 2019]; 0.287 mM for catechin (pH 9.5, 37°C, activity in intracellular amastigote) [Garcia 2019]; 0.395 mM for catechin (pH 9.5, 37°C, activity in promastigote) [Garcia 2019]; 0.818 mM for isorhamnetin (pH 9.5, 37°C, activity in promastigote) [Garcia 2019]; 0.832 mM for Rhamnetin (pH 9.5, 37°C, activity in promastigote) [Garcia 2019]
KM in Leishmania infantum: 5.1 mM for L-arginine (pH 9.5, 37°C) [Garcia 2019]
Source tissue in Leishmania infantum: amastigote (intracellular) [Garcia 2019]; promastigote [Garcia 2019]
pH optimum in Leishmania infantum: 9.5 [Garcia 2019]
pH range in Leishmania infantum: 8.6-10 (pH 8.6: about 55% of maximal activity, pH 10.0: about 60% of maximal activity) [Garcia 2019]
Temperature optimum in Leishmania infantum: 40-60 °C [Garcia 2019]
Temperature range in Leishmania infantum: 25-65 °C (25°C: about 40% of maximal activity, 65°C: about 45% of maximal activity) [Garcia 2019]
Cloning in Leishmania infantum: expression in Escherichia coli BL21 (DE3) cells [Garcia 2019]
Application in Leishmania infantum: medicine (inhibition of Leishmania arginase leads to a decrease in parasite growth and infectivity and thus represents an attractive therapeutic strategy) [Garcia 2019]

Protein in Coriandrum sativum: studied in [Siddappa 2018]
Natural substrates and products in Coriandrum sativum: L-arginine + H2O -> L-ornithine + urea [Siddappa 2018]
Substrates and products in Coriandrum sativum: L-arginine + H2O -> L-ornithine + urea (the enzyme does not hydrolyse D-arginine and other arginine analogues (L-agmatine, L-canavanine, L-argininamide and L-homoarginine)) [Siddappa 2018]
Metals and ions in Coriandrum sativum: Co2+ (0.5 mM, 43% of the activity compared to activity with Mn2+) [Siddappa 2018]; Mn2+ (maximum activity (100%) with 1 mM Mn2+. 0.5mM of Mn2+ exhibits 70% of total activity) [Siddappa 2018]; Ni2+ (1 mM, 15% of the activity compared to activity with Mn2+) [Siddappa 2018]
Activators (+) in Coriandrum sativum: putrescine (at 0.1 mM concentration enhances arginase activity by 18%) [Siddappa 2018]; spermidine (slowly enhances activity between 5 mM and 25 mM) [Siddappa 2018]; spermine (1 mM, enhances arginase activity by 33%) [Siddappa 2018]
Inhibitors (-) in Coriandrum sativum: 2-mercaptoethanol [Siddappa 2018]; dithiothreitol [Siddappa 2018]; EDTA [Siddappa 2018]; L-argininamide (mixed type of inhibition) [Siddappa 2018]; L-canavanine (non-competitive type of inhibition) [Siddappa 2018]; L-homoarginine (mixed type of inhibition) [Siddappa 2018]; N-omega-hydroxy-L-arginine (moderate inhibition) [Siddappa 2018]; spermidine (inhibition in a dose-dependent fashion below 5 mM and above 25 mM) [Siddappa 2018]
Ki in Coriandrum sativum: 10.96 mM for L-canavanine (pH 7.8, 37°C) [Siddappa 2018]; 179.3 mM for N-omega-hydroxy-L-arginine (pH 7.8, 37°C) [Siddappa 2018]
IC50 in Coriandrum sativum: 0.33 mM for EDTA (pH 7.8, 37°C) [Siddappa 2018]; 1.196 mM for 2-mercaptoethanol (pH 7.8, 37°C) [Siddappa 2018]; 7.789 mM for dithiothreitol (pH 7.8, 37°C) [Siddappa 2018]
KM in Coriandrum sativum: 29.5 mM for L-arginine (pH 7.8, 37°C) [Siddappa 2018]
Specific activity in Coriandrum sativum: 81.728 µmol/min/mg (pH 7.8, 37°C) [Siddappa 2018]
Function in Coriandrum sativum: metabolism (arginase is one of the key enzymes responsible for maintaining the essential levels of nitrogen among plants) [Siddappa 2018]
Expression in Coriandrum sativum: up-regulated (increase in activity to both biotic and abiotic stress) [Siddappa 2018]
Source tissue in Coriandrum sativum: seed [Siddappa 2018]; seedling [Siddappa 2018]
Molecular weight in Coriandrum sativum: 160000 Da (gel filtration) [Siddappa 2018]
pH optimum in Coriandrum sativum: 7.5-8.1 [Siddappa 2018]
Temperature optimum in Coriandrum sativum: 40-60 °C [Siddappa 2018]

Protein in Oryctolagus cuniculus: studied in [Vielle-Breitburd 1972, Grody 1987]; white New Zealand rabbits, isozyme II [Cama 2003]; oopherectomized animals treated with 0.5% cholesterol-enriched diet. Diet results in increase in plasma lipids, atheromatous lesions as well as expression of enzyme isoforms arginase I and II and an increase in cellular proliferation. Diet plus supplementation of 17beta-estradiol results in a decrease of atheromatous lesions and reduced expression of both enzyme isoforms and inducible NO synthase [Hayashi 2006]; ARG2 (Q4VK78) (precursor) [Ko 2006]
Natural substrates and products in Oryctolagus cuniculus: L-arginine + H2O => L-ornithine + urea [Cama 2003]; enzyme may be involved in cellular proliferation in atherosclerosis, inhibiton of enzyme expression by 17beta-estradiol as mechanism in attenuating atherogenensis [Hayashi 2006]; L-arginine + H2O -> L-ornithine + urea [Ko 2006]
Substrates and products in Oryctolagus cuniculus: L-arginine + H2O -> L-ornithine + urea [Vielle-Breitburd 1972, Grody 1987]
Inhibitors (-) in Oryctolagus cuniculus: EDTA [Vielle-Breitburd 1972]; 2(S)-amino-6-boronohexanoic acid (transition state analogue inhibitor, effect on female and male hemodynamics, overview) [Cama 2003]; S-(2-boronoethyl)-L-cysteine (transition state analogue inhibitor) [Cama 2003]
Localisation in Oryctolagus cuniculus: mitochondrion [Ko 2006]
Source tissue in Oryctolagus cuniculus: liver [Vielle-Breitburd 1972, Grody 1987]; corpus cavernosum clitoridis [Cama 2003]; corpus cavernosum penis (smooth muscle) [Cama 2003]; extrahepatic [Cama 2003]; smooth muscle (of penile corpus cavernosum) [Cama 2003]; vagina [Cama 2003]; chondrocyte [Ko 2006]
Subunits in Oryctolagus cuniculus: oligomer (x * 36500, SDS-PAGE) [Vielle-Breitburd 1972]
Molecular weight in Oryctolagus cuniculus: 36500 Da (x * 36500, SDS-PAGE) [Vielle-Breitburd 1972]; 110000 Da (gel filtration) [Vielle-Breitburd 1972]
Stability in Oryctolagus cuniculus: at pH 2 or with SDS at pH 10 in absence of Mn2+, inactivation due to dissociation into subunits [Vielle-Breitburd 1972]
Purification in Oryctolagus cuniculus: partially from vaginal tissue [Cama 2003]
Application in Oryctolagus cuniculus: medicine (oopherectomized animals treated with 0.5% cholesterol-enriched diet. Diet results in increase in plasma lipids, atheromatous lesions as well as expression of enzyme isoforms arginase I and II and an increase in cellular proliferation. Diet plus supplementation of 17beta-estradiol results in a decrease of atheromatous lesions and reduced expression of both enzyme isoforms and inducible NO synthase. Inhibiton of enzyme expression by 17beta-estradiol as mechanism in attenuating atherogenensis) [Hayashi 2006]; nutrition (oopherectomized animals treated with 0.5% cholesterol-enriched diet. Diet results in increase in plasma lipids, atheromatous lesions as well as expression of enzyme isoforms arginase I and II and an increase in cellular proliferation. Diet plus supplementation of 17beta-estradiol results in a decrease of atheromatous lesions and reduced expression of both enzyme isoforms and inducible NO synthase) [Hayashi 2006]
Names used in Oryctolagus cuniculus: arginase II [Cama 2003, Ko 2006]

Protein in Bacillus subtilis: studied in [Nakamura 1973]; rocF (P39138) [Yu 2013]
Natural substrates and products in Bacillus subtilis: L-arginine + H2O -> L-ornithine + urea [Yu 2013]
Substrates and products in Bacillus subtilis: L-arginine + H2O -> L-ornithine + urea [Nakamura 1973]
Metals and ions in Bacillus subtilis: Co2+ (activating) [Nakamura 1973]; Mn2+ (activating) [Nakamura 1973]
Inhibitors (-) in Bacillus subtilis: L-lysine [Nakamura 1973]; sodium arsenite [Nakamura 1973]
KM in Bacillus subtilis: 13.5 mM for L-Arg [Nakamura 1973]; 4.6 mM for L-arginine (at pH 8.4 and 45°C) [Yu 2013]
Specific activity in Bacillus subtilis: 0.026 µmol/min/mg (crude enzyme, at pH 8.4 and 45°C) [Yu 2013]; 0.15 µmol/min/mg (after 5.8fold purification, at pH 8.4 and 45°C) [Yu 2013]
Subunits in Bacillus subtilis: x * 49000, SDS-PAGE [Yu 2013]
Molecular weight in Bacillus subtilis: 49000 Da (x * 49000, SDS-PAGE) [Yu 2013]
pH optimum in Bacillus subtilis: 10 (with Mn2+) [Nakamura 1973]; 8.4 [Yu 2013]
pH range in Bacillus subtilis: 6.5-12.5 [Nakamura 1973]; 6-10 (more than 50% activity between pH 6.0 and 10.0) [Yu 2013]
Temperature optimum in Bacillus subtilis: 45 °C [Yu 2013]
Temperature range in Bacillus subtilis: 30-65 °C (more than 50% activity between 30 and 65°C) [Yu 2013]
pH stability in Bacillus subtilis: 9-12 (after 60 min incubation at 50C no loss of activity) [Nakamura 1973]
Thermal stability in Bacillus subtilis: MnCl2 or L-threonine protect from heat inactivation [Nakamura 1973]; 55 °C (no loss of activity after 60 min below 55°C) [Nakamura 1973]
Cloning in Bacillus subtilis: expressed in Escherichia coli BL21(DE3) cells [Yu 2013]
Purification in Bacillus subtilis: Ni2+-resin column chromatography [Yu 2013]
Names used in Bacillus subtilis: L-arginine amidinohydrolase [Yu 2013]

Protein in Entamoeba histolytica: ARG (C4LSS0) [Malik 2018]
Natural substrates and products in Entamoeba histolytica: L-arginine + H2O -> L-ornithine + urea (the enzyme catalyses the catabolism of L-arginine to L-ornithine and urea) [Malik 2018]
Substrates and products in Entamoeba histolytica: L-arginine + H2O -> L-ornithine + urea [Malik 2018]
Metals and ions in Entamoeba histolytica: Ca2+ (chelating loosely bound Mn2+ and replacing it with a variety of bivalent metal ions including Mg2+, Zn2+, Ni2+, Hg2+, Cu2+, Co2+, Ca2+ and Cd2+ retains its enzymatic activity) [Malik 2018]; Cd2+ (chelating loosely bound Mn2+ and replacing it with a variety of bivalent metal ions including Mg2+, Zn2+, Ni2+, Hg2+, Cu2+, Co2+, Ca2+ and Cd2+ retains its enzymatic activity) [Malik 2018]; Co2+ (chelating loosely bound Mn2+ and replacing it with a variety of bivalent metal ions including Mg2+, Zn2+, Ni2+, Hg2+, Cu2+, Co2+, Ca2+ and Cd2+ retains its enzymatic activity) [Malik 2018]; Cu2+ (chelating loosely bound Mn2+ and replacing it with a variety of bivalent metal ions including Mg2+, Zn2+, Ni2+, Hg2+, Cu2+, Co2+, Ca2+ and Cd2+ retains its enzymatic activity) [Malik 2018]; Hg2+ (chelating loosely bound Mn2+ and replacing it with a variety of bivalent metal ions including Mg2+, Zn2+, Ni2+, Hg2+, Cu2+, Co2+, Ca2+ and Cd2+ retains its enzymatic activity) [Malik 2018]; Mg2+ (chelating loosely bound Mn2+ and replacing it with a variety of bivalent metal ions including Mg2+, Zn2+, Ni2+, Hg2+, Cu2+, Co2+, Ca2+ and Cd2+ retains its enzymatic activity) [Malik 2018]; Mn2+ (two Mn2+ ions are required for the enzyme to be fully functional) [Malik 2018]; NaCl (the enzyme is optimally active at 100 mM NaCl, but as the salt concentration increase, the activity of the enzyme is reduced to almost half of the maximal activity but the enzyme is still partially active) [Malik 2018]; Ni2+ (chelating loosely bound Mn2+ and replacing it with a variety of bivalent metal ions including Mg2+, Zn2+, Ni2+, Hg2+, Cu2+, Co2+, Ca2+ and Cd2+ retains its enzymatic activity) [Malik 2018]; Zn2+ (chelating loosely bound Mn2+ and replacing it with a variety of bivalent metal ions including Mg2+, Zn2+, Ni2+, Hg2+, Cu2+, Co2+, Ca2+ and Cd2+ retains its enzymatic activity) [Malik 2018]
Inhibitors (-) in Entamoeba histolytica: EDTA [Malik 2018]; NaCl (the enzyme is optimally active at 100 mM NaCl, but as the salt concentration increased, the activity of the enzyme was reduced to almost half of the maximal activity but the enzyme was still partially active) [Malik 2018]
Function in Entamoeba histolytica: metabolism (the enzyme catalyses the catabolism of l-arginine to l-ornithine and urea. First committed step in polyamine biosynthesis. In pathogenic organisms, arginase plays a crucial role in depleting host L-arginine, a substrate for nitric oxide synthase that participates in protective immunity, thereby evading host immune response) [Malik 2018]
Subunits in Entamoeba histolytica: dimer (exists in monomeric and dimeric form in solution) [Malik 2018]; monomer (exists in monomeric and dimeric form in solution) [Malik 2018]
pH optimum in Entamoeba histolytica: 8.5-9 [Malik 2018]
pH range in Entamoeba histolytica: 5-11 (pH 5.0: about 55% of maximal activity, pH 11.0: about 50% of maximal activity) [Malik 2018]
Temperature optimum in Entamoeba histolytica: 55 °C [Malik 2018]
Temperature range in Entamoeba histolytica: 4-70 °C (4°C: about 80% of maximal activity, 70°C: about 95% of maximal activity) [Malik 2018]
Organic solvents in Entamoeba histolytica: urea (8 M urea denatures the enzyme which results in the release of the deeply embedded metal ion too) [Malik 2018]
Cloning in Entamoeba histolytica: expression in Escherichia coli Rosetta (DE3) [Malik 2018]

Protein in Rhodobacter capsulatus: E1F1 [Moreno-Vivian 1992]
Substrates and products in Rhodobacter capsulatus: L-arginine + H2O -> L-ornithine + urea [Moreno-Vivian 1992]
Metals and ions in Rhodobacter capsulatus: Co2+ (activating) [Moreno-Vivian 1992]; Fe2+ (slight activation) [Moreno-Vivian 1992]; Mn2+ (activating) [Moreno-Vivian 1992]
Activators (+) in Rhodobacter capsulatus: putrescine (activating) [Moreno-Vivian 1992]
Inhibitors (-) in Rhodobacter capsulatus: 2-mercaptoethanol [Moreno-Vivian 1992]; Borate [Moreno-Vivian 1992]; Cu2+ [Moreno-Vivian 1992]; ethanol [Moreno-Vivian 1992]; gamma-guanidinobutyrate [Moreno-Vivian 1992]; L-ornithine [Moreno-Vivian 1992]; p-hydroxymercuribenzoate [Moreno-Vivian 1992]; Zn2+ [Moreno-Vivian 1992]
KM in Rhodobacter capsulatus: 16 mM for L-Arg [Moreno-Vivian 1992]
Specific activity in Rhodobacter capsulatus: 183 µmol/min/mg [Moreno-Vivian 1992]
Subunits in Rhodobacter capsulatus: tetramer (4 * 31000, SDS-PAGE) [Moreno-Vivian 1992]
Molecular weight in Rhodobacter capsulatus: 31000 Da (4 * 31000, SDS-PAGE) [Moreno-Vivian 1992]; 117000 Da (gel filtration and sucrose density gradient ultracentrifugation) [Moreno-Vivian 1992]; 126000 Da (non-denaturing PAGE) [Moreno-Vivian 1992]; 138000 Da (gel filtration) [Moreno-Vivian 1992]
pH stability in Rhodobacter capsulatus: 8.5-9.5 [Moreno-Vivian 1992]
Thermal stability in Rhodobacter capsulatus: -20 °C (no loss of activity for several months) [Moreno-Vivian 1992]

Protein in Bacillus brevis TT02-8: studied in [Shimotohno 1994]
Substrates and products in Bacillus brevis TT02-8: canavanine + H2O -> urea + NH2OCH2CH2CH(NH2)COOH [Shimotohno 1994]; L-arginine + H2O -> L-ornithine + urea [Shimotohno 1994]; L-canavanine + H2O -> L-canaline + urea [Shimotohno 1994]
Metals and ions in Bacillus brevis TT02-8: Co2+ (activating) [Shimotohno 1994]; Mn2+ (activating) [Shimotohno 1994]; Ni2+ (activation) [Shimotohno 1994]
Inhibitors (-) in Bacillus brevis TT02-8: blasticidin S [Shimotohno 1994]; Creatine [Shimotohno 1994]; edeine B1 [Shimotohno 1994]; gamma-guanidinobutyrate [Shimotohno 1994]; glutathione [Shimotohno 1994]; HgCl2 [Shimotohno 1994]; L-lysine [Shimotohno 1994]; L-ornithine [Shimotohno 1994]; N-bromosuccinimide [Shimotohno 1994]
KM in Bacillus brevis TT02-8: 0.69 mM for L-Arg [Shimotohno 1994]; 22.2 mM for L-canavanine [Shimotohno 1994]
Specific activity in Bacillus brevis TT02-8: 4746 µmol/min/mg [Shimotohno 1994]
Subunits in Bacillus brevis TT02-8: tetramer (4 * 33000, SDS-PAGE) [Shimotohno 1994]
Molecular weight in Bacillus brevis TT02-8: 33000 Da (4 * 33000, SDS-PAGE) [Shimotohno 1994]; 143000 Da (gel filtration) [Shimotohno 1994]
pH optimum in Bacillus brevis TT02-8: 11 [Shimotohno 1994]

Protein in Eidolon helvum: fruit bat [Nkechi 2007]
Natural substrates and products in Eidolon helvum: L-arginine + H2O -> L-ornithine + urea [Nkechi 2007]
Inhibitors (-) in Eidolon helvum: Ba2+ (80% residual activity at 1.5 mM) [Nkechi 2007]; Co2+ (84% residual activity at 1.5 mM) [Nkechi 2007]; Fe2+ (78% residual activity at 1.5 mM) [Nkechi 2007]; Mg2+ (64% residual activity at 1.5 mM) [Nkechi 2007]; Ni2+ (83% residual activity at 1.5 mM) [Nkechi 2007]
KM in Eidolon helvum: 17 mM for L-arginine [Nkechi 2007]
Specific activity in Eidolon helvum: the purified enzyme shows a specific activity of 36.7 U/mg at 37°C [Nkechi 2007]
Source tissue in Eidolon helvum: liver [Nkechi 2007]
Subunits in Eidolon helvum: heterodimer (1 * 34000 + 1 * 52000, SDS-PAGE) [Nkechi 2007]
Molecular weight in Eidolon helvum: 34000 Da (1 * 34000 + 1 * 52000, SDS-PAGE) [Nkechi 2007]; 52000 Da (1 * 34000 + 1 * 52000, SDS-PAGE) [Nkechi 2007]; 80000 Da (gel filtration) [Nkechi 2007]; 86000 Da (SDS-PAGE) [Nkechi 2007]
pH optimum in Eidolon helvum: 9 [Nkechi 2007]
Temperature optimum in Eidolon helvum: 60 °C [Nkechi 2007]
Thermal stability in Eidolon helvum: 60 °C (activity drops rapidly above 60°C) [Nkechi 2007]
Purification in Eidolon helvum: DEAE-cellulose column chromatography, CM-Sephadex column chromatography, and Bio-Gel P-100 gel filtration [Nkechi 2007]
Names used in Eidolon helvum: L-arginine amidohydrolase [Nkechi 2007]; L-arginine ureahydrolase [Nkechi 2007]

Protein in Leishmania donovani: A0A0M4MCX5 [Gaur 2019]
Natural substrates and products in Leishmania donovani: L-arginine + H2O -> L-ornithine + urea (arginase catalyzes the first committed step in the biosynthesis of polyamines) [Gaur 2019]
Substrates and products in Leishmania donovani: L-arginine + H2O -> L-ornithine + urea [Gaur 2019]
KM in Leishmania donovani: 24.76 mM for L-arginine (pH 9.0, 37°C, wild-type enzyme) [Gaur 2019]; 107 mM for L-arginine (pH 9.0, 37°C, mutant enzyme E288Q) [Gaur 2019]
kcat in Leishmania donovani: 179 s-1 for L-arginine (pH 9.0, 37°C, wild-type enzyme) [Gaur 2019]; 190 s-1 for L-arginine (pH 9.0, 37°C, mutant enzyme E288Q) [Gaur 2019]
kcat/KM in Leishmania donovani: 1.7 mM-1 s-1 for L-arginine (pH 9.0, 37°C, mutant enzyme E288Q) [Gaur 2019]; 7.2 mM-1 s-1 for L-arginine (pH 9.0, 37°C, wild-type enzyme) [Gaur 2019]
Function in Leishmania donovani: metabolism (arginase catalyzes the first committed step in the biosynthesis of polyamines) [Gaur 2019]
Variants in Leishmania donovani: E288Q (increase in KM value of the E288Q mutant enzyme as compared to wild-type enzyme suggests that substrate binding is significantly affected by the mutation) [Gaur 2019]
Subunits in Leishmania donovani: homotrimer (3 * 36000, SDs-PAGE) [Gaur 2019]
Molecular weight in Leishmania donovani: 36000 Da (SDS-PAGE) [Gaur 2019]; 108000 Da (gel filtration) [Gaur 2019]
pH optimum in Leishmania donovani: 9 [Gaur 2019]
pH range in Leishmania donovani: 8-10 (pH 8.0: about 60% of maximal activity, pH 10.5: about 55% of maximal activity) [Gaur 2019]
Temperature optimum in Leishmania donovani: 37 °C [Gaur 2019]
Temperature range in Leishmania donovani: 30-45 °C (30°C: about 70% of maximal activity, 45°C: about 50% of maximal activity) [Gaur 2019]
Cloning in Leishmania donovani: overexpression in Escherichia coli BL21 (DE3) [Gaur 2019]
Application in Leishmania donovani: drug development (arginase catalyzes the first committed step in the biosynthesis of polyamines that enable cell growth and hence potential drug target for the treatment of leishmaniasis) [Gaur 2019]

Protein in Arabidopsis thaliana: studied in [Palmieri 2006]; ecotype Columbia [Brownfield 2008, Flores 2008]
Activators (+) in Arabidopsis thaliana: treatment with methyl jasmonate. ARGAH1 expression is lower in argah1-1 mutants compared to either wild-type or argah2-1 plants and does not increase in any genotype following methyl jasmonate treatment [Brownfield 2008]
Localisation in Arabidopsis thaliana: mitochondrion [Palmieri 2006, Flores 2008]
Source tissue in Arabidopsis thaliana: leaf [Brownfield 2008]; pollen (for ARGAH1, but not ARGAH2) [Brownfield 2008]; root [Flores 2008]; seedling (GUS staining of seedlings) [Flores 2008]
Variants in Arabidopsis thaliana: disruption of enzyme structural genes ARGAH1 or ARGAH2 accentuates the increases of transcript levels of basic amino acid transporter BAC1 at germination and of BAC2 two days after germination. Early expression of BAC1 and BAC2 is consistent with the delivery of arginine to the mitochondrial enzyme and the export of ornithine [Palmieri 2006]; activity is greatly reduced in an argah1-1 null mutant, but not in an argah2-1 null mutant [Brownfield 2008]; arginase-negative mutants of Arabidopsis exhibit increased nitric oxide signaling in root development. argah1-1 and argah2-1 arginase-negative mutants. Arginase-negative mutant argah1-1 retains about 85% of total arginase activity. NO accumulation is differentially enhanced in argah1-1 and argah2-1 compared with the wild type [Flores 2008]
Names used in Arabidopsis thaliana: ARGAH1 [Brownfield 2008, Flores 2008]; ARGAH2 [Brownfield 2008, Flores 2008]; arginase [Brownfield 2008, Flores 2008]; arginine amidohydrolase-1 [Flores 2008]; arginine amidohydrolase-2 [Flores 2008]

Protein in Solanum lycopersicum: ARG2 (Q5UNS1), ARG1 (Q5UNS2) (ARG2 (Q5UNS1): isoform LeARG2; isoform LeARG2; ARG1 (Q5UNS2): isoform LeARG1; enzyme isoform LeARG1) [Chen 2004]
Substrates and products in Solanum lycopersicum: agmatine + H2O -> 1,4-diaminobutane + urea (isoform LeARG1, 0.5% of the activity with L-arginine, LeARG2, 0.6% of the activity with L-arginine) [Chen 2004]; D-arginine + H2O -> D-ornithine + urea (isoform LeARG1, 2.2% of the activity with L-arginine, LeARG2, 3.6% of the activity with L-arginine) [Chen 2004]; L-arginine + H2O -> L-ornithine + urea [Chen 2004]; L-homoarginine + H2O -> L-2,6-diaminohexanoate + urea (isoform LeARG1, 14% of the activity with L-arginine, LeARG2, 13% of the activity with L-arginine) [Chen 2004]
Inhibitors (-) in Solanum lycopersicum: 2-mercaptopropionate (5 mM, isoform LeARG1, 38% residual activity, LeARG2, 38% residual activity; 5 mM, isoform LeARG1, 38% residual activity, LeARG2, 38% residual activity) [Chen 2004]; 3-Mercaptopropionate (5 mM, isoform LeARG1, 24% residual activity, LeARG2, 26% residual activity; 5 mM, isoform LeARG1, 24% residual activity, LeARG2, 26% residual activity) [Chen 2004]; Mercaptoacetate (5 mM, isoform LeARG1, 28% residual activity, LeARG2, 26% residual activity; 5 mM, isoform LeARG1, 28% residual activity, LeARG2, 26% residual activity) [Chen 2004]; Nomega-hydroxy-L-arginine (0.2 mM, isoform LeARG1, 7% residual activity, LeARG2, 5% residual activity; 0.2 mM, isoform LeARG1, 7% residual activity, LeARG2, 5% residual activity) [Chen 2004]
Ki in Solanum lycopersicum: 0.014 mM for Nomega-hydroxy-L-arginine (pH 9.6, 37°C) [Chen 2004]
Source tissue in Solanum lycopersicum: leaf (induction of isoform LeARG2 upon wounding and treatment with jasmonic acid) [Chen 2004]; highest levels of enzyme activity in reproductive tissues [Chen 2004]
Subunits in Solanum lycopersicum: x * 37000, SDS-PAGE and calculated [Chen 2004]
Molecular weight in Solanum lycopersicum: 37000 Da (x * 37000, SDS-PAGE and calculated) [Chen 2004]
pH optimum in Solanum lycopersicum: 7.5 [Chen 2004]
pH range in Solanum lycopersicum: 7-12 (no activity below or above this range) [Chen 2004]

Protein in Bison bison: studied in [Nile 2016]
Natural substrates and products in Bison bison: L-arginine + H2O -> L-ornithine + urea [Nile 2016]
Metals and ions in Bison bison: Ca2+ (60% of the activation as compared to Mn2+) [Nile 2016]; Mg2+ (90% of the activation as compared to Mn2+) [Nile 2016]; Mn2+ (acts as co-factor and as activator) [Nile 2016]
Activators (+) in Bison bison: 1-amino-6-methyl-4-phenyl-2-thioxo-1,2,3,4-tetrahydropyrimidine-5-carboxylic acid methyl ester (activity is enhanced in the presence of the dihydropyrimidine derivative) [Nile 2016]
KM in Bison bison: 7.14 mM for L-arginine (in absence of dihydropyrimidine derivative, pH and temperature not specified in the publication) [Nile 2016]
Specific activity in Bison bison: 11.5 µmol/min/mg (pH and temperature not specified in the publication) [Nile 2016]
Source tissue in Bison bison: liver [Nile 2016]
Subunits in Bison bison: x * 47000, SDS-PAGE [Nile 2016]
Molecular weight in Bison bison: 47000 Da (SDS-PAGE) [Nile 2016]; 118000 Da (gel filtration) [Nile 2016]
pH optimum in Bison bison: 9.5 (in absence and presence of dihydropyrimidine derivative) [Nile 2016]
Temperature optimum in Bison bison: 40 °C [Nile 2016]
Purification in Bison bison: 2857 purification fold and a 20% recovery [Nile 2016]

Protein in Clarias batrachus: studied in [Singh 1990]
Substrates and products in Clarias batrachus: L-arginine + H2O -> L-ornithine + urea [Singh 1990]
Metals and ions in Clarias batrachus: Mn2+ (activating) [Singh 1990]
Inhibitors (-) in Clarias batrachus: L-isoleucine [Singh 1990]; L-leucine [Singh 1990]; L-ornithine [Singh 1990]; L-valine [Singh 1990]
KM in Clarias batrachus: 15.4 mM for L-Arg [Singh 1990]
Specific activity in Clarias batrachus: 40 µmol/min/mg [Singh 1990]
Source tissue in Clarias batrachus: liver [Singh 1990]
pH optimum in Clarias batrachus: 9.5 [Singh 1990]
Temperature optimum in Clarias batrachus: 40 °C [Singh 1990]
Temperature range in Clarias batrachus: 20-50 °C [Singh 1990]
Purification in Clarias batrachus: two isoenzymes [Singh 1990]

Protein in Bacillus anthracis: 7702 [Viator 2008]
Substrates and products in Bacillus anthracis: L-arginine + H2O -> L-ornithine + urea [Viator 2008]
Metals and ions in Bacillus anthracis: Co2+ (displays remarkable activity in the absence of exogenous metals, although manganese, cobalt, and nickel all improve activity. Enzyme shifts its metal preference from Ni, Co,and Mn (decreasing order) when assayed at pH 6 to Ni, Mn, and Co (decreasing order) at pH 9) [Viator 2008]; Mn2+ (displays remarkable activity in the absence of exogenous metals, although manganese, cobalt, and nickel all improve activity. Enzyme shifts its metal preference from Ni, Co,and Mn (decreasing order) when assayed at pH 6 to Ni, Mn, and Co (decreasing order) at pH 9) [Viator 2008]; Fe2+, Ca2+, Mg2+, Zn2+, Cu2+ have no effect on enzyme activity [Viator 2008]; Ni2+ (optimal arginase activity occurrs with nickel at an alkaline pH) [Viator 2008]
Specific activity in Bacillus anthracis: arginase is up to 1000times more active than Helicobacter pylori arginase [Viator 2008]
pH optimum in Bacillus anthracis: 6 (Escherichia coli (pBS-barocF) has optimal arginase activity at both pH 6.0 and 9.0 with nickel, with lower activity in the presence of cobalt or manganese) [Viator 2008]; 9 (Escherichia coli (pBS-barocF) has optimal arginase activity at both pH 6.0 and 9.0 with nickel, with lower activity in the presence of cobalt or manganese) [Viator 2008]
Thermal stability in Bacillus anthracis: 50-55 °C (activity increased about 10fold following treatment with heat (50-55°C, 30 min) at pH 9.0 in the absence of metal versus no heat, in the presence of various metals, heat treatment does not affect arginase activity at either pH 6.0 or 9.0, when compared to samples that are not heat-treated) [Viator 2008]
Cloning in Bacillus anthracis: expressed in Escherichia coli [Viator 2008]
Names used in Bacillus anthracis: arginase [Viator 2008]; RocF [Viator 2008]

References:
[Vielle-Breitburd 1972] Vielle-Breitburd, F.; Orth, G. Rabbit liver L-arginase. Purification, properties, and subunit structure (1972), J. Biol. Chem., 247, 1227-1235.
[Nakamura 1973] Nakamura, N.; Fujita, M.; Kimura, K. Purification and some properties of L-arginase from Bacillus subtilis (1973), Agric. Biol. Chem., 37, 2827-2833.
[Grody 1987] Grody, W.W.; Dizikes, G.J.; Cederbaum, S.D. Human arginase isozymes (1987), Isozymes Curr. Top. Biol. Med. Res., 13, 181-214.
[Moreno-Vivian 1992] Moreno-Vivian, C.; Soler, G.; Castillo, F. Arginine catabolism in the phototrophic bacterium Rhodobacter capsulatus E1F1. Purification and properties of arginase (1992), J. Biochem., 204, 531-537.
[Singh 1990] Singh, R.A.; Singh, S.N. Purification and properties of liver arginase from telostean fish Clarias batrachus (L.) (1990), Arch. Int. Physiol. Biochim., 98, 411-420.
[Shimotohno 1994] Shimotohno, K.W.; Iida, J.; Takizawa, N.; Endo, T. Purification and characterization of arginine amidinohydrolase from Bacillus brevis TT02-8 (1994), Biosci. Biotechnol. Biochem., 58, 1045-1049.
[Cama 2003] Cama, E.; Colleluori, D.M.; Emig, F.A.; Shin, H.; Kim, S.W.; Kim, N.N.; Traish, A.M.; Ash, D.E.; Christianson, D.W. Human arginase II: crystal structure and physiological role in male and female sexual arousal (2003), Biochemistry, 42, 8445-8451.
[Palmieri 2006] Palmieri, L.; Todd, C.D.; Arrigoni, R.; Hoyos, M.E.; Santoro, A.; Polacco, J.C.; Palmieri, F. Arabidopsis mitochondria have two basic amino acid transporters with partially overlapping specificities and differential expression in seedling development (2006), Biochim. Biophys. Acta, 1757, 1277-1283.
[Chen 2004] Chen, H.; McCaig, B.C.; Melotto, M.; He, S.Y.; Howe, G.A. Regulation of plant arginase by wounding, jasmonate, and the phytotoxin coronatine (2004), J. Biol. Chem., 279, 45998-46007.
[Hayashi 2006] Hayashi, T.; Esaki, T.; Sumi, D.; Mukherjee, T.; Iguchi, A.; Chaudhuri, G. Modulating role of estradiol on arginase II expression in hyperlipidemic rabbits as an atheroprotective mechanism (2006), Proc. Natl. Acad. Sci. USA, 103, 10485-10490.
[Nkechi 2007] Nkechi, E.E.; Kayode, A.F. Purification and characterization of fruit bat (Eidolon helvum, Kerr) liver arginase (2007), Int. J. Biol. Chem., 1, 11-20.
[Ko 2006] Ko, A.R.; Huh, Y.H.; Lee, H.C.; Song, W.K.; Lee, Y.S.; Chun, J.S. Identification and characterization of arginase II as a chondrocyte phenotype-specific gene (2006), IUBMB Life, 58, 597-605.
[Viator 2008] Viator, R.J.; Rest, R.F.; Hildebrandt, E.; McGee, D.J. Characterization of Bacillus anthracis arginase: effects of pH, temperature, and cell viability on metal preference (2008), BMC Biochem., 9, 15.
[Brownfield 2008] Brownfield, D.L.; Todd, C.D.; Deyholos, M.K. Analysis of Arabidopsis arginase gene transcription patterns indicates specific biological functions for recently diverged paralogs (2008), Plant Mol. Biol., 67, 429-440.
[Flores 2008] Flores, T.; Todd, C.D.; Tovar-Mendez, A.; Dhanoa, P.K.; Correa-Aragunde, N.; Hoyos, M.E.; Brownfield, D.M.; Mullen, R.T.; Lamattina, L.; Polacco, J.C. Arginase-negative mutants of Arabidopsis exhibit increased nitric oxide signaling in root development (2008), Plant Physiol., 147, 1936-1946.
[Yu 2013] Yu, J.J.; Park, K.B.; Kim, S.G.; Oh, S.H. Expression, purification, and biochemical properties of arginase from Bacillus subtilis 168 (2013), J. Microbiol., 51, 222-228.
[Nile 2016] Nile, S.H.; Park, S.W. Purification and characterization of buffalo liver L-arginase and its kinetic properties with dihydropyrimidine and metal ions (2016), Indian J. Exp. Biol., 54, 414-419 .
[Siddappa 2018] Siddappa, S.; Basrur, V.; Ravishankar Rai, V.; Marathe, G.K. Biochemical and functional characterization of an atypical plant L-arginase from Cilantro (Coriandrum sativam L.) (2018), Int. J. Biol. Macromol., 118, 844-856 .
[Garcia 2019] Garcia, A.R.; Oliveira, D.M.P.; Claudia F Amaral, A.; Jesus, J.B.; Renno Sodero, A.C.; Souza, A.M.T.; Supuran, C.T.; Vermelho, A.B.; Rodrigues, I.A.; Pinheiro, A.S. Leishmania infantum arginase biochemical characterization and inhibition by naturally occurring phenolic substances (2019), J. Enzyme Inhib. Med. Chem., 34, 1100-1109 .
[Malik 2018] Malik, A.; Singh, H.; Pareek, A.; Tomar, S. Biochemical and biophysical insights into the metal binding spectrum and bioactivity of arginase of Entamoeba histolytica (2018), Metallomics, 10, 623-638 .
[Gaur 2019] Gaur, N.; Kumar, K.; Gupta, C.L.; Saxena, J.K. Molecular characterization of recombinant arginase of Leishmania donovani (2019), Protein Expr. Purif., 159, 1-9 .